20-alpha-Dihydroprogesterone
Homo sapiens, Comparative Toxicogenomics Database, MeSH D004092

Interactions in context:
- AKR1C2 protein results in increased chemical synthesis of 20-alpha-Dihydroprogesterone (PMID 11158055)
- AKR1C3 protein results in increased chemical synthesis of 20-alpha-Dihydroprogesterone (PMID 25463305)
- [AKR1C3 protein results in increased metabolism of Progesterone] which results in increased chemical synthesis of 20-alpha-Dihydroprogesterone (PMID 19010312)
- [AKR1C3 protein results in increased reduction of Progesterone] which results in increased chemical synthesis of 20-alpha-Dihydroprogesterone (PMID 20036328)
- AKR1C4 protein results in increased chemical synthesis of 20-alpha-Dihydroprogesterone (PMID 11158055)
